Ortholog: centrosomal protein CEP19
KEGG ortholog K16801
Symbol: CEP19

## Diseases
Morbid obesity and spermatogenic failure (H02235)

## Functional classification
KEGG Orthology (KO) > Brite Hierarchies > Protein families: genetic information processing > Chromosome and associated proteins
KEGG Orthology (KO) > Brite Hierarchies > Protein families: signaling and cellular processes > Cilium and associated proteins
Chromosome and associated proteins > Eukaryotic type > Centrosome formation proteins > Spindle formation proteins
Cilium and associated proteins > Primary cilia and associated proteins > Other primary cilia associated proteins

## Genes in model organisms
Homo sapiens (human): CEP19
Mus musculus (house mouse): Cep19
Rattus norvegicus (rat): Cep19
Danio rerio (zebrafish): cep19

## References
Jakobsen L et al. Novel asymmetrically localizing components of human centrosomes identified by complementary proteomics methods. EMBO J 30:1520-35 (2011) doi:10.1038/emboj.2011.63
